Reaction catalysed:
- succinate semialdehyde + NAD(+) + H2O = succinate + NADH + 2 H(+)
Rhea reactions: succinate semialdehyde + NAD(+) + H2O = succinate + NADH + 2 H(+) (RHEA:13217)
Pathways recorded on its proteins:
- Amino-acid degradation; 4-aminobutanoate degradation (10)
- Alcohol metabolism; ethanol degradation; acetate from ethanol (8)
- Amine and polyamine degradation; putrescine degradation; 4-aminobutanoate from putrescine (1)
- Amine and polyamine degradation; putrescine degradation; 4-aminobutanoate from 4-aminobutanal (1)

Swiss-Prot proteins (21 in 18 organisms):
- Acinetobacter baylyi (strain ATCC 33305 / BD413 / ADP1): tgnE (Q6F9G0)
- Arabidopsis thaliana (Mouse-ear cress): ALDH5F1 (Q9SAK4)
- Azospirillum brasilense: araE (Q1JUP4)
- Bos taurus (Bovine): ALDH2 (P20000)
- Equus caballus (Horse): ALDH2 (P12762)
- Escherichia coli (strain K12): puuC (P23883)
- Gorilla gorilla gorilla (Western lowland gorilla): ALDH5A1 (Q6A2H1)
- Homo sapiens (Human): ALDH2 (P05091), ALDH5A1 (P51649)
- Hylobates lar (Lar gibbon) (White-handed gibbon): ALDH5A1 (Q3MSM3)
- Mesocricetus auratus (Golden hamster): ALDH2 (P81178)
- Mus musculus (Mouse): Aldh2 (P47738), Aldh5a1 (Q8BWF0)
- Oryza sativa subsp. japonica (Rice): ALDH5F1 (B9F3B6)
- Pan paniscus (Pygmy chimpanzee) (Bonobo): ALDH5A1 (Q3MSM4)
- Pan troglodytes (Chimpanzee): ALDH5A1 (Q6A2H0)
- Pongo abelii (Sumatran orangutan) (Pongo pygmaeus abelii): ALDH2 (Q5RF00)
- Pongo pygmaeus (Bornean orangutan): ALDH5A1 (Q6A2H2)
- Rattus norvegicus (Rat): Aldh2 (P11884), Aldh5a1 (P51650)
- Sus scrofa (Pig): ALDH2 (Q2XQV4)

This is EC 1.2.1.24, succinate-semialdehyde dehydrogenase (NAD(+)).
Class: Oxidoreductases (EC 1.-.-.-) > Acting on the aldehyde or oxo group of donors (EC 1.2.-.-) > With NAD(+) or NADP(+) as acceptor (EC 1.2.1.-)
Comments:
- This enzyme participates in the degradation of glutamate and 4-aminobutyrate.
- It is similar to EC 1.2.1.79 and EC 1.2.1.16 but is specific for NAD(+).
